MNXR161654: Phospholipid: diacylglycerol acyltransferase (14:0/20:5(5Z,8Z,11Z,14Z,17Z)/18:3(6Z,9Z,12Z))

Reaction: 1,2-Diacyl-sn-glycerol(14:0/20:5(5Z,8Z,11Z,14Z,17Z)) + Phosphatidylethanolamine(18:0/18:3(6Z,9Z,12Z)) = Triacylglycerol (14:0/20:5(5Z,8Z,11Z,14Z,17Z)/18:3(6Z,9Z,12Z)) + 1-octadecanoyl-sn-glycero-3-phosphoethanolamine
Not balanced or not checked.
Compounds:
- 1,2-Diacyl-sn-glycerol(14:0/20:5(5Z,8Z,11Z,14Z,17Z)) (MNXM1091508; biggM:12dgr140205n3)
- Phosphatidylethanolamine(18:0/18:3(6Z,9Z,12Z)) (MNXM1093871; biggM:pe180183n6)
- Triacylglycerol (14:0/20:5(5Z,8Z,11Z,14Z,17Z)/18:3(6Z,9Z,12Z)) (MNXM1094167; biggM:tag140205n3183n6)
- 1-octadecanoyl-sn-glycero-3-phosphoethanolamine (MNXM722840; chebi:75036), C23H48NO7P, charge 0, SMILES CCCCCCCCCCCCCCCCCC(=O)OC[C@@H](O)COP(=O)([O-])OCC[NH3+]

The same reaction in each source database:
- BiGG PLDAGAT_MYRS_EPA_GLNA_PE_12_c (Phospholipid: diacylglycerol acyltransferase (14:0/20:5(5Z,8Z,11Z,14Z,17Z)/18:3(6Z,9Z,12Z))): 1-Acyl-sn-glycero-3-phosphoethanolamine (n-C18:0) + Triacylglycerol (14:0/20:5(5Z,8Z,11Z,14Z,17Z)/18:3(6Z,9Z,12Z)) = 1,2-Diacyl-sn-glycerol(14:0/20:5(5Z,8Z,11Z,14Z,17Z)) + Phosphatidylethanolamine(18:0/18:3(6Z,9Z,12Z))
